Candidate Homo sapiens genes, from OCR of the figure and alias matching: CD36, NUTM1, SH3PXD2A

Caption: Dietary intake patterns affect human health state. High-carbohydrate and an animal-based protein diet and excessive fat consumption will eventually lead to obesity as well as other obesity-related diseases such as cardiovascular diseases (CVD), diabetes, and cancer. The key pathway involved in the pathogenesis is via the elevation of oxidative stress. Subsequently, inflammation occurs resulting in the reduction of insulin sensitivity, increased cancer cell proliferation, involvement of gene in lipogenesis, and cancer development of which is activated and accompanied by apoptosis of healthy cells. To revert these unhealthy conditions, consumption of healthy diet is essential. Healthy diet includes whole grains, nuts, fruits and vegetables, fish, and legumes. In general, a healthy diet contains dietary fiber, unsaturated fatty acids like monounsaturated fatty acid (MUFA) and n-3 polyunsaturated fatty acid (n-3 PUFA), protein, vitamins, minerals, and others health-promoting components. All these components exhibit antioxidant ability thereby reduce oxidative stress. The healthy diet could reduce inflammation, cancer development, and lipogenesis transcriptional expression. It also increases insulin sensitivity accompanied by the reduction of α-amylase and α-glucosidase activity. A healthy dietary pattern is crucial for maintaining good health.
Paper: Nutrients and Oxidative Stress: Friend or Foe?. Bee Ling Tan, et al. Oxid Med Cell Longev. 2018;2018:9719584. PMC5831951, F1
Pathway figure: Dietary intake patterns affect human health state
